Organism: Homo sapiens
Source: miRTarBase
Content: experimentally tested microRNA to target interactions; genes are those of the organism named

Weak evidence from HITS-CLIP, PMID 23313552 (1):
KITLG

Weak evidence from HITS-CLIP, PMID 23824327 (2):
ARPC4, PRRC2B

Weak evidence from PAR-CLIP, PMID 20371350 (1):
ZBTB18

Weak evidence from PAR-CLIP, PMID 21572407 (2):
PABPC1, PUM2

Weak evidence from PAR-CLIP, PMID 22012620 (1):
- QKI (QKI, KH domain containing RNA binding)

Weak evidence from PAR-CLIP, PMID 22291592 (1):
- EXOC7 (exocyst complex component 7)

Weak evidence from PAR-CLIP, PMID 23446348 (3):
ANKRD23, HES7, PMAIP1

Weak evidence from PAR-CLIP, PMID 23592263 (2):
- BTBD3 (BTB domain containing 3)
- SLC16A6 (solute carrier family 16 member 6)

Weak evidence from PAR-CLIP, PMID 26701625 (4):
POM121, PABPN1, MIDN, IFI16

Weak evidence from PAR-CLIP, PMID 27292025 (2):
- CERS2 (ceramide synthase 2)
- CFAP298 (cilia and flagella associated protein 298)

microRNA: hsa-miR-3684
